Pathway: 7,8-dihydroneopterin triphosphate biosynthesis
Organism: Pseudomonas paraeruginosa (strain DSM 24068 / PA7) (Pseudomonas aeruginosa (strain PA7))

Class: Cofactor biosynthesis

Sub-pathway: 7,8-dihydroneopterin triphosphate from GTP
Step 1 of 1: GTP cyclohydrolase FolE2, gene folE2 (PSPA7_6341), UniProt A6VF17, EC 3.5.4.16
  GTP + H2O = 7,8-dihydroneopterin 3'-triphosphate + formate + H(+) [RHEA:17473]
  Function: Converts GTP to 7,8-dihydroneopterin triphosphate.
  Evidence for the pathway: by sequence model
